Curated chemical-gene interactions, Comparative Toxicogenomics Database
Organism: Rattus norvegicus

Effects on cell and tissue processes:
- [[Selenium deficiency co-treated with T-2 Toxin] affects hydrocarbon metabolic process] which results in decreased abundance of the compound, in Heart (PMID 38796086)

Compound: garcinol (MeSH C054597)
